fatty acid salvage in an organism that the file does not name
Subsystem of OptFlux repository model iCyh755, a genome-scale metabolic model of an organism that the file does not name. It holds 1 reaction and 13 genes.
The model file names no subsystems; reactions are grouped by the subsystem or pathway that their identifiers have in BiGG, VMH, KEGG or MetaCyc, so a group may be only a fragment of its pathway.

1. fatty-acid--CoA ligase (decanoate), peroxisomal (rxn09453), EC 6.2.1.3
   H+ + ATP + CoA + Decanoate → PPi + AMP + Decanoyl-CoA  (cytosol)
   Genes: Cyan8802_0339 or Cyan8802_1861 or Cyan8802_1865 or Cyan8802_2184 or Cyan8802_3090 or Cyan8802_3092 or Cyan8802_3094 or Cyan8802_3097 or Cyan8802_3737 or Cyan8802_3739 or Cyan8802_3740 or Cyan8802_3741 or Cyan8802_4074

Genes: Cyan8802_0339, Cyan8802_1861, Cyan8802_1865, Cyan8802_2184, Cyan8802_3090, Cyan8802_3092, Cyan8802_3094, Cyan8802_3097, Cyan8802_3737, Cyan8802_3739, Cyan8802_3740, Cyan8802_3741, Cyan8802_4074